Pebp1, phosphatidylethanolamine binding protein 1 (Mus musculus)
============================================================

Lipid-related gene in the LIPID MAPS Proteome Database (LMP000833). Gene ID 23980. UniProt P70296.

Synonyms: HCNP; Pbp; Pbp1; Pbpr; Rkip
Alternate names: phosphatidylethanolamine-binding protein 1; HCNPpp; PEBP-1; Raf-1 inhibitor protein; Raf-1 kinase inhibitor protein
Map Location: 5 F 5 56.88 cM
Function: Binds ATP, opioids and phosphatidylethanolamine. Has lower affinity for phosphatidylinositol and phosphatidylcholine. Serine protease inhibitor which inhibits thrombin, neuropsin and chymotrypsin but not trypsin, tissue type plasminogen activator and elastase. Inhibits the kinase activity of RAF1 by inhibiting its activation and by dissociating the RAF1/MEK complex and acting as a competitive inhibitor of MEK phosphorylation (By similarity). {ECO:0000250}.
Function: HCNP may be involved in the function of the presynaptic cholinergic neurons of the central nervous system. HCNP increases the production of choline acetyltransferase but not acetylcholinesterase. Seems to be mediated by a specific receptor (By similarity). {ECO:0000250}.
Similarity: Belongs to the phosphatidylethanolamine-binding protein family. {ECO:0000305}.
Subcellular Location: Cytoplasm.
Subunit: Has a tendency to form dimers by disulfide cross-linking. Interacts with RAF1 and this interaction is enhanced if RAF1 is phosphorylated on residues 'Ser-338', 'Ser-339', 'Tyr-340' and 'Tyr-341'. Interacts with ALOX15; in response to IL13/interleukin- 13, prevents the interaction of PEBP1 with RAF1 to activate the ERK signaling cascade (By similarity). {ECO:0000250}.
Tissue Specificity: HCNP is expressed in brain. Increased expression in aged senescence-accelerated mice.
GO function: ATP binding (IEA); lipid binding (IEA); serine-type endopeptidase inhibitor activity (IEA)
GO process: MAPK cascade (IEA); aging (IEA); brain development (IEA); eating behavior (IEA); negative regulation of MAPK cascade (IEA); negative regulation of protein phosphorylation (IEA); positive regulation of acetylcholine metabolic process (IEA); positive regulation of cAMP-mediated signaling (IEA); positive regulation of mitosis (IEA); regulation of neurotransmitter levels (IEA); regulation of the force of heart contraction (IEA); response to activity (IEA); response to cAMP (IEA); response to calcium ion (IEA); response to corticosterone (IEA); response to drug (IEA); response to electrical stimulus (IEA); response to ethanol (IEA); response to heat (IEA); response to oxidative stress (IEA); response to toxic substance (IEA); response to wounding (IEA); sperm capacitation (IDA)
GO component: Golgi apparatus (IEA); apical part of cell (IEA); axon terminus (IEA); cell surface (IDA); extracellular space (IEA); mitochondrial outer membrane (IEA); neuronal cell body (IEA); rough endoplasmic reticulum (IEA); synaptic vesicle (IEA)
Domains: Phosphatidylethanolamine-binding protein PEBP; Phosphatidylethanolamine-binding, conserved site